# resorcinol 4-hydroxylase (FADH2) reductase component
KEGG ortholog K29134
Symbol: graD
EC: 1.5.1.37

Reactions catalysed
- FADH2 + NAD+ <=> FAD + NADH + H+ (R09748)
- Resorcinol + FADH2 + Oxygen <=> Benzene-1,2,4-triol + FAD + H2O (R11348)

Pathways
- Benzoate degradation (map00362)
- Riboflavin metabolism (map00740)
- Metabolic pathways (map01100)
- Microbial metabolism in diverse environments (map01120)

Functional classification
- Enzymes > 1. Oxidoreductases > 1.5  Acting on the CH-NH group of donors > 1.5.1  With NAD+ or NADP+ as acceptor > 1.5.1.37  FAD reductase (NADH)

Cross-references
- COG: COG1853

References
- Yoshida M et al. Biochemical and genetic analysis of the gamma-resorcylate (2,6-dihydroxybenzoate) catabolic pathway in Rhizobium sp. strain MTP-10005: identification and functional analysis of its gene cluster. J Bacteriol 189:1573-81 (2007) doi:10.1128/JB.01675-06
